Pathway figure: Omega-6 polyunsaturated fatty acid metabolic pathway
Paper: Mendelian randomisation analysis to discover plasma metabolites mediating the effect of obesity on cancer risk. Thomas Yates, et al. Br J Cancer. 2025 Sep 2;133(9). PMC12572173, F5
Automatic matches of the figure's words to Homo sapiens gene names (unchecked): LOX, FADS2, FADS1

Caption: An illustration of the omega-6 polyunsaturated fatty acid metabolic pathway with information taken from the KEGG database [45]. The arrows show individual metabolic reactions. The enzymes for each reaction are shown in italics. The dotted lines show reactions that produce linoleate as a by-product. The dashed lines show the processes by which inflammatory mediators are produced. The metabolite abbreviations are shown in bold. The enzymatic process catalysed by Δ-5-desaturase (FADS1) mediates the ratio of pro- to anti-inflammatory lipids present. PC phosphatidylcholine, LPC lysophosphatidylcholine, GPC glycero-phosphatidylcholine, FA fatty acid, COX cyclooxygenase, LOX lipoxygenase
